CTP biosynthesis via de novo pathway in Dictyostelium discoideum (Social amoeba)

Class: Pyrimidine metabolism

Sub-pathway: CTP from UDP
Step 2 of 2: CTP synthase, gene ctps, UniProt Q54V77, EC 6.3.4.2
  UTP + L-glutamine + ATP + H2O = CTP + L-glutamate + ADP + phosphate + 2 H(+) [RHEA:26426]
  Function: Catalyzes the ATP-dependent amination of UTP to CTP with either L-glutamine or ammonia as the source of nitrogen.
